MetaCyc pathway: UDP-N-acetyl-D-galactosamine biosynthesis III

8 reactions in ModelSEED biochemistry, ordered through shared intermediates.

1. rxn02380 | beta-D-Glucose 6-phosphate ketol-isomerase | beta-D-Glucose 6-phosphate <=> D-fructose-6-phosphate | EC 5.3.1.9; dG'0 0.7 +/- 0.3 kcal/mol (openTECR)
2. rxn20522 | glucose-6-phosphate isomerase | beta-D-Glucose 6-phosphate <=> beta-D-Fructose 6-phosphate | EC 5.3.1.9; dG'0 0.7 +/- 0.3 kcal/mol (openTECR)
3. rxn15064 | L-glutamine:D-fructose-6-phosphate isomerase (deaminating) | L-Glutamine + beta-D-Fructose 6-phosphate <=> L-Glutamate + D-Glucosamine phosphate | EC 2.6.1.16; dG'0 -6.0 +/- 0.7 kcal/mol (eQuilibrator)
4. rxn47299 | unnamed reaction | D-Glucosamine phosphate <=> D-Galactosamine 6-phosphate | EC 5.1.3.t; dG'0 -0.3 +/- 0.8 kcal/mol (eQuilibrator)
5. rxn44630 | unnamed reaction | D-Galactosamine 6-phosphate <=> D-Galactosamine 1-phosphate | EC 5.4.2.d; dG'0 0.8 +/- 0.1 kcal/mol (openTECR)
6. rxn48429 | unnamed reaction | Acetyl-CoA + D-Galactosamine 1-phosphate <=> CoA + H+ + N-Acetyl-D-galactosamine 1-phosphate | EC 2.3.1.de; dG'0 -4.6 +/- 0.6 kcal/mol (eQuilibrator)
7. rxn40781 | unnamed reaction | UTP + H+ + N-Acetyl-D-galactosamine 1-phosphate <=> PPi + UDP-GalNAc | EC 2.7.7.83; dG'0 0.4 +/- 0.0 kcal/mol (openTECR)
8. rxn33838 | Glucose 6 Phosphate Isomerase | D-glucose-6-phosphate <=> beta-D-Fructose 6-phosphate | EC 5.3.1.9; dG'0 0.7 +/- 0.3 kcal/mol (openTECR)

Classes: UDP-N-acetyl-D-galactosamine Biosynthesis; UDP-sugar Biosynthesis; Sugar Nucleotide Biosynthesis; Sugar Biosynthesis; Carbohydrate Biosynthesis

Contains: D-sorbitol biosynthesis I